Lipoprotein biosynthesis (diacylglyceryl transfer) in Yersinia pseudotuberculosis serotype O:3 (strain YPIII)

Class: Protein modification

Member: Phosphatidylglycerol--prolipoprotein diacylglyceryl transferase, gene lgt (YPK_1035), UniProt B1JQC9, EC 2.5.1.145
  L-cysteinyl-[prolipoprotein] + a 1,2-diacyl-sn-glycero-3-phospho-(1'-sn-glycerol) = an S-1,2-diacyl-sn-glyceryl-L-cysteinyl-[prolipoprotein] + sn-glycerol 1-phosphate + H(+) [RHEA:56712]
  Location: Cell inner membrane; Multi-pass membrane protein
  Function: Catalyzes the transfer of the diacylglyceryl group from phosphatidylglycerol to the sulfhydryl group of the N-terminal cysteine of a prolipoprotein, the first step in the formation of mature lipoproteins.
  Evidence for the pathway: by sequence model
